CACNG8: pathway-derived functional interactions
Reactome functional interaction network. Organism: Homo sapiens.

CACNG8 is acted on by [catalysis] CAMK2A, CAMK2B, CAMK2D, CAMK2G.
CACNG8 is functionally linked, without direction, to [same complex, shared input] ADAM23, LGI1.
CACNG8 is functionally linked, without direction, to [same complex] ADAM22, CACNA1C, CACNA2D2, CACNB1, CACNB2, DLG4, MDM2.
CACNG8 is functionally linked, without direction, to [shared input] AKAP5, DLG1, EPB41L1, GRIA1, GRIA3, GRIA4, MYO6.